Reactions and enzymes of one metabolic pathway
1. (8Z,11Z,14Z,17Z)-icosa-8,11,14,17-tetraenoyl-CoA + 2 ferrocytochrome b5 + O2 + 2 H+ = (5Z,8Z,11Z,14Z,17Z)-icosa-5,8,11,14,17-pentaenoyl-CoA + 2 ferricytochrome b5 + 2 H2O
   enzyme: acyl-CoA (8-3)-desaturase (EC 1.14.19.44) [Homo sapiens FADS1; Mus musculus Fads1]
   note: natural substrates, protein
   ids: MetaCyc RXN-13429; BRENDA BR51509
2. (11Z,14Z,17Z)-Icosatrienoyl-CoA + 2 Ferrocytochrome b5 + Oxygen + 2 H+ <=> (8Z,11Z,14Z,17Z)-Icosatetraenoyl-CoA + 2 Ferricytochrome b5 + 2 H2O
   enzyme:  (EC 1.14.19); acyl-CoA 6-desaturase (EC 1.14.19.3) [Homo sapiens FADS2; Mus musculus Fads2]
   note: natural substrates, protein
   ids: MetaCyc RXN-17106
3. ATP + linolenate + CoA = AMP + diphosphate + linolenoyl-CoA
   enzyme: firefly luciferase (EC 1.13.12.7); medium-chain acyl-CoA ligase (EC 6.2.1.2) [Homo sapiens ACSM2A, ACSM2B, ACSF2, ACSL3, ACSL6, ACSM1, ACSM3, ACSM4, ACSM5, ACSM6; Mus musculus Acsf2, Acsl3, Acsl6, Acsm1, Acsm2, Acsm3, Acsm4, Acsm5; Arabidopsis thaliana AAE11, AAE7]; long-chain-fatty-acid-CoA ligase (EC 6.2.1.3) [Homo sapiens ACSBG1, ACSBG2, ACSL1, ACSL3, ACSL4, ACSL5, ACSL6, SLC27A1, SLC27A2, SLC27A3, SLC27A4, SLC27A5; Mus musculus Acsbg1, Acsbg2, Acsl1, Acsl3, Acsl4, Acsl5, Acsl6, Slc27a1, Slc27a2, Slc27a3, Slc27a4, Slc27a5; Saccharomyces cerevisiae S288C FAA1, FAA2, FAA3, FAA4; Escherichia coli K-12 fadD; Arabidopsis thaliana LACS1, LACS2, LACS3, LACS4, LACS5, LACS6, LACS7, LACS8, LACS9; Bacillus subtilis subsp. subtilis str. 168 lcfA, lcfB]
   note: natural substrates
   ids: MetaCyc LINOLENOYL-RXN; BRENDA BS286
4. (11Z,14Z,17Z)-icosatrienoyl-CoA + NAD+ = (2E,11Z,14Z,17Z)-icosatetraenoyl-CoA + NADH + H+
   enzyme: very-long-chain enoyl-CoA reductase (EC 1.3.1.93) [Homo sapiens TECR; Mus musculus Tecr; Saccharomyces cerevisiae S288C TSC13; Arabidopsis thaliana ECR]
   note: natural substrates
   ids: MetaCyc RXN-12997
5. malonyl-CoA + alpha-linolenoyl-CoA + H+ = (11Z,14Z,17Z)-3-oxoicosatrienoyl-CoA + coenzyme A + CO2
   enzyme: very-long-chain 3-oxoacyl-CoA synthase (EC 2.3.1.199) [Homo sapiens ELOVL1, ELOVL2, ELOVL3, ELOVL4, ELOVL5, ELOVL6, ELOVL7; Mus musculus Elovl1, Elovl2, Elovl3, Elovl4, Elovl5, Elovl6, Elovl7; Saccharomyces cerevisiae S288C ELO1, ELO2, ELO3; Arabidopsis thaliana FDH, KCS11, KCS12, HIC, KCS14, KCS15, KCS16, KCS17, FAE1, KCS19, KCS1, KCS20]
   note: natural substrates
   ids: MetaCyc RXN-13441; SABIO-RK 15885
6. (3R,11Z,14Z,17Z)-3-hydroxyicosatrienoyl-CoA + NADP+ = (11Z,14Z,17Z)-3-oxoicosatrienoyl-CoA + NADPH + H+
   enzyme: very-long-chain 3-oxoacyl-CoA reductase (EC 1.1.1.330) [Homo sapiens HSD17B12; Mus musculus Hsd17b12; Saccharomyces cerevisiae S288C IFA38; Arabidopsis thaliana KCR1]
   note: natural substrates
   ids: MetaCyc RXN-12994
7. (3R,11Z,14Z,17Z)-3-hydroxyicosatrienoyl-CoA + NAD+ = (11Z,14Z,17Z)-3-oxoicosatrienoyl-CoA + NADH + H+
   enzyme: very-long-chain 3-oxoacyl-CoA reductase (EC 1.1.1.330) [Homo sapiens HSD17B12; Mus musculus Hsd17b12; Saccharomyces cerevisiae S288C IFA38; Arabidopsis thaliana KCR1]
   note: natural substrates
   ids: MetaCyc RXN-12994_WOP
8. (3R,11Z,14Z,17Z)-3-hydroxyicosatrienoyl-CoA = (2E,11Z,14Z,17Z)-icosatetraenoyl-CoA + H2O
   enzyme: very-long-chain (3R)-3-hydroxyacyl-CoA dehydratase (EC 4.2.1.134) [Homo sapiens HACD1, HACD2, HACD3, HACD4; Mus musculus Hacd1, Hacd2, Hacd3, Hacd4; Saccharomyces cerevisiae S288C PHS1; Arabidopsis thaliana PAS2]
   note: natural substrates
   ids: MetaCyc RXN-13001
Gene names in square brackets are Swiss-Prot proteins with that EC number.

Pathway: icosapentaenoate biosynthesis III (8-desaturase, mammals) (MetaCyc pathway; reactions matched in BKMS-react)